Pathway: peptidoglycan recycling
Organism: Escherichia coli O17:K52:H18 (strain UMN026 / ExPEC)

Class: Cell wall biogenesis

Member: Anhydro-N-acetylmuramic acid kinase, gene anmK (ECUMN_1931), UniProt B7NB94, EC 2.7.1.170
  1,6-anhydro-N-acetyl-beta-muramate + ATP + H2O = N-acetyl-D-muramate 6-phosphate + ADP + H(+) [RHEA:24952]
  Function: Catalyzes the specific phosphorylation of 1,6-anhydro-N-acetylmuramic acid (anhMurNAc) with the simultaneous cleavage of the 1,6-anhydro ring, generating MurNAc-6-P. Is required for the utilization of anhMurNAc either imported from the medium or derived from its own cell wall murein, and thus plays a role in cell wall recycling.
  Evidence for the pathway: by sequence model
Member: N-acetylmuramic acid 6-phosphate etherase, gene murQ (ECUMN_2749), UniProt B7N618, EC 4.2.1.126
  N-acetyl-D-muramate 6-phosphate + H2O = N-acetyl-D-glucosamine 6-phosphate + (R)-lactate [RHEA:26410]
  Evidence for the pathway: by sequence model
Member: N-acetyl-D-glucosamine kinase, gene nagK (ECUMN_1297), UniProt B7NAZ7, EC 2.7.1.59
  N-acetyl-D-glucosamine + ATP = N-acetyl-D-glucosamine 6-phosphate + ADP + H(+) [RHEA:17417]
  Evidence for the pathway: by sequence model
Member: Beta-hexosaminidase, gene nagZ (ECUMN_1285), UniProt B7NAY5, EC 3.2.1.52
  Hydrolysis of terminal non-reducing N-acetyl-D-hexosamine residues in N-acetyl-beta-D-hexosaminides.
  Location: Cytoplasm
  Function: Plays a role in peptidoglycan recycling by cleaving the terminal beta-1,4-linked N-acetylglucosamine (GlcNAc) from peptide-linked peptidoglycan fragments, giving rise to free GlcNAc, anhydro-N-acetylmuramic acid and anhydro-N-acetylmuramic acid-linked peptides.
  Evidence for the pathway: by sequence model
